Complex: CHL1-CTF4 complex
Organism: Saccharomyces cerevisiae S288C
Complex Portal accession: CPX-26727
Also called: Replisome accessory complex
Assembly: Heterotetramer

Functions as a replisome-organizing module that coordinates DNA replication fork progression with sister chromatid cohesion establishment during S phase. CTF4 acts as a replisomal interaction hub, recruiting the CHL1 helicase to the CMG helicase (CPX-297) via a conserved binding motif shared with GINS (CPX-1641) and DNA polymerase-alpha. This coupling links DNA unwinding to lagging-strand priming, promoting efficient replication, particularly under conditions of nucleotide depletion.

Properties: CTF4 adopts a homotrimeric form within the replisome, with each protomer contributing an exposed helical extension that serves as a docking platform for client proteins. Polymerase alpha (via its large subunit Pol1) and the GINS complex (via SLD5; Q03406) bind CTF4 through a conserved CTF4-interaction peptide (CIP) motif. CHL1 contains the same conserved CIP motif, enabling it to bind the same surface on CTF4. In the assembled replisome, two of the three CTF4 protomers are occupied by Polymerase alpha-primase (CPX-2091) and GINS, respectively, while the remaining protomer is structurally positioned to recruit CHL1, allowing simultaneous association of all three factors at the replication fork.

Gene Ontology: DNA replication origin binding (GO:0003688); DNA helicase activity (GO:0003678); mitotic sister chromatid cohesion (GO:0007064); mitotic DNA replication initiation (GO:1902975); regulation of DNA-templated DNA replication initiation (GO:0030174); replication fork (GO:0005657)

Components:
CHL1 (ATP-dependent DNA helicase CHL1, UniProt P22516)
CTF4 (DNA polymerase alpha-binding protein, UniProt Q01454), 3 copies

EC: 5.6.2.3
Rhea reactions: RHEA:13065
PDB structures: 4C8H, 4C8S
Evidence: biological system reconstruction evidence based on inference from background scientific knowledge used in manual assertion (ECO:0005547)
References: PMID 28815832, PMID 24805245, PMID 19661920, PMID 27397686